# sn-2 palmitoyl-lipid 9-desaturase
KEGG ortholog K23036
Symbol: desC2
EC: 1.14.19.27

Functional classification
* KEGG Orthology (KO) > Not Included in Pathway or Brite > Unclassified: metabolism > Enzymes with EC numbers
* Enzymes > 1. Oxidoreductases > 1.14  Acting on paired donors, with incorporation or reduction of molecular oxygen > 1.14.19  With oxidation of a pair of donors resulting in the reduction of O2 to two molecules of water > 1.14.19.27  sn-2 palmitoyl-lipid 9-desaturase

Cross-references
* COG: COG1398

References
* Chintalapati S et al. A novel Delta9 acyl-lipid desaturase, DesC2, from cyanobacteria acts on fatty acids esterified to the sn-2 position of glycerolipids. Biochem J 398:207-14 (2006) doi:10.1042/BJ20060039
